MNXR158546: HMR 2624

Reaction: (R)-carnitine [side 1] + Pendtadenoyl carnitine [side 2] = (R)-carnitine [side 2] + Pendtadenoyl carnitine [side 1]
Mass and charge balanced. Transport between compartments.
Compounds:
- (R)-carnitine (MNXM1105737; chebi:16347), C7H15NO3, charge 0, SMILES C[N+](C)(C)C[C@H](O)CC(=O)[O-]
- Pendtadenoyl carnitine (MNXM8995; biggM:ptdcacrn), C22H43NO4, charge 0, SMILES CCCCCCCCCCCCCCC(=O)O[C@@H](CC(=O)[O-])C[N+](C)(C)C

The same reaction in each source database:
- BiGG HMR_2624 (HMR 2624): L-Carnitine [mitochondrion] + Pendtadenoyl carnitine [cytosol] = L-Carnitine [cytosol] + Pendtadenoyl carnitine [mitochondrion]
